MNXR197659: reaction in the MetaNetX namespace

Reaction: UDP (MNXM1102128) + H(+) (MNXM1) + trans-zeatin-O-glucoside-7-N-glucoside (MNXM22134) = UDP-alpha-D-glucose (MNXM1364019) + trans-zeatin-O-glucoside (MNXM1371273)
Mass and charge balanced.
Compounds:
- UDP (MNXM1102128; chebi:58223), C9H11N2O12P2, charge -3, SMILES O=C1C=CN([C@@H]2O[C@H](COP(=O)([O-])OP(=O)([O-])[O-])[C@@H](O)[C@H]2O)C(=O)N1
- H(+) (MNXM1; mnx:PROTON), H, charge 1, SMILES [H+]
- trans-zeatin-O-glucoside-7-N-glucoside (MNXM22134; metacycM:CPD-4622), C22H33N5O11, charge 0, SMILES C/C(=C\CNC1=NC=NC2=C1N=CN2[C@H]1O[C@H](CO)[C@@H](O)[C@H](O)[C@H]1O)CO[C@H]1O[C@H](CO)[C@@H](O)[C@H](O)[C@H]1O
- UDP-alpha-D-glucose (MNXM1364019; chebi:58885), C15H22N2O17P2, charge -2, SMILES O=C1C=CN([C@@H]2O[C@H](COP(=O)([O-])OP(=O)([O-])O[C@H]3O[C@H](CO)[C@@H](O)[C@H](O)[C@H]3O)[C@@H](O)[C@H]2O)C(=O)N1
- trans-zeatin-O-glucoside (MNXM1371273; metacycM:CPD-4614), C16H23N5O6, charge 0, SMILES C/C(=C\CNC1=NC=NC2=C1N=CN2)CO[C@H]1O[C@H](CO)[C@@H](O)[C@H](O)[C@H]1O
EC numbers: 2.4.1

The same reaction in each source database:
- MetaCyc RXN-4736: UDP-alpha-D-glucose + trans-zeatin-O-glucoside => H+ + trans-zeatin-O-glucoside-7-N-glucoside + UDP
